Tpm2 (MGI:MGI:98810)
GO-CAM causal activity model. Organism: Mus musculus.

Annotated activities:
- Tpm2 acts causally upstream of or within muscle contraction [author statement supported by traceable reference: PMID 8618961]
- Tpm2 has protein binding; input Tsen34 [physical interaction: PMID 11591653]
- Tpm2 has structural constituent of cytoskeleton [author statement supported by traceable reference: PMID 8618961]
Other statements:
- Tpm2 (part of muscle thin filament tropomyosin) [author statement supported by traceable reference: PMID 8618961]